E3 ubiquitin-protein ligase RING2 (gene RNF2, UniProt Q99496, HMDBP11563, locus 1q25.3); also called HIP2-interacting protein 3, Huntingtin-interacting protein 2-interacting protein 3, Protein DinG, RING finger protein 1B, RING finger protein 2, RING finger protein BAP-1, RING1b

Organism: Homo sapiens
Type: enzyme
EC: 2.3.2.27
Location: Nucleus; Chromosome
General function: Involved in protein binding
Specific function: E3 ubiquitin-protein ligase that mediates monoubiquitination of 'Lys-119' of histone H2A, thereby playing a central role in histone code and gene regulation. H2A 'Lys-119' ubiquitination gives a specific tag for epigenetic transcriptional repression and participates in X chromosome inactivation of female mammals. May be involved in the initiation of both imprinted and random X inactivation. Essential component of the Polycomb group (PcG) multiprotein PRC1 complex, a complex required to maintain the transcriptionally repressive state of many genes, including Hox genes, throughout development. PcG PRC1 complex act via chromatin remodeling and modification of histones, rendering chromatin heritably changed in its expressibility. E3 ubiquitin- protein ligase activity is enhanced by BMI1/PCGF4. Acts as the main E3 ubiquitin ligase on histone H2A of the PRC1 complex, while RING1 may rather act as a modulator of RNF2/RING2 activity
Domains: zf-C3HC4 (PF00097)

Associated metabolites
Adenosine monophosphate; Pyrophosphate; Adenosine triphosphate; Phosphate

Gene Ontology
Function: cation binding; protein binding; ion binding; metal ion binding; binding; transition metal ion binding; zinc ion binding

References
PMID 14702039, PMID 15489334, PMID 16710414, PMID 17081983, PMID 19413330, PMID 19007248, PMID 15386022, PMID 16359901, PMID 15960975, PMID 11513855, PMID 11865070, PMID 12167701, PMID 16943429, PMID 16714294, PMID 19791798